2,5-seco-3,4-dinorandrost-1,5,17-trione (cpd47299) in ModelSEED biochemistry

formula C17H24O3, charge 0, mass 276.375; SMILES CC(=O)[C@@]1(C)C(=O)CC[C@@H]2[C@@H]1CC[C@]1(C)C(=O)CC[C@@H]21; InChIKey WIOVEHPISVHLSU-UCQBOQSVSA-N

Synonyms: 2,5-SDAT

MetaCyc CPD-23366

Formed in:
- 4-hydroxy-1,17-dioxo-2,3-seco-androstan-3-oyl-CoA => Acetyl-CoA + 2,5-seco-3,4-dinorandrost-1,5,17-trione (rxn60347)
Consumed in:
- 2,5-seco-3,4-dinorandrost-1,5,17-trione => 3-[(3aS,4S,7aS)-7a-Methyl-1,5-dioxo-octahydro-1H-inden-4-yl]propanoate (rxn59454)